# Non-selective monoamine reuptake inhibitor
KEGG drug group DG01730

[Class]
  Neuropsychiatric agent

[Members]
  Desipramine
  D07791  Desipramine (INN)
  D00812  Desipramine hydrochloride (JAN/USP)  <US>
  Imipramine
  D08070  Imipramine (INN)
  D00815  Imipramine hydrochloride (JP19/USP)  <JP/US>
  D08071  Imipramine pamoate (USP)  <US>
  Clomipramine
  D07727  Clomipramine (INN)
  D00811  Clomipramine hydrochloride (JP19/USP)  <JP/US>
  Opipramol
  D08297  Opipramol (INN)
  D01477  Opipramol hydrochloride (JAN/USAN)
  Trimipramine
  D00394  Trimipramine (USAN/INN)
  D02408  Trimipramine maleate (JAN/USP)  <JP/US>
  Lofepramine
  D08140  Lofepramine (INN)
  D01285  Lofepramine hydrochloride (JAN/USAN)
  Dibenzepin
  D07812  Dibenzepin (INN)
  D01314  Dibenzepin hydrochloride (JAN/USAN)
  Amitriptyline
  D07448  Amitriptyline (INN)
  D00809  Amitriptyline hydrochloride (JP19/USP)  <JP/US>
  Nortriptyline
  D08288  Nortriptyline (INN)
  D00816  Nortriptyline hydrochloride (JP19/USP/INN)  <JP/US>
  Protriptyline
  D08447  Protriptyline (INN)
  D00484  Protriptyline hydrochloride (USP)  <US>
  Doxepin
  D07875  Doxepin (INN)
  D00814  Doxepin hydrochloride (USP)  <US>
  D04605  Iprindole (USAN/INN)
  Melitracen
  D08171  Melitracen (INN)
  D01110  Melitracen hydrochloride (JAN/USAN)
  Butriptyline
  D07601  Butriptyline (INN)
  D03199  Butriptyline hydrochloride (USAN)
  Dosulepin
  D07872  Dosulepin (INN)
  D01546  Dothiepin hydrochloride (USAN); Dosulepin hydrochloride (JAN)
  D00228  Amoxapine (JP19/USP/INN)  <JP/US>
  D02565  Dimetacrine (INN)
  D07335  Amineptine (INN)
  Maprotiline
  D02566  Maprotiline (USAN)
  D00818  Maprotiline hydrochloride (JP19/USP)  <JP>
  D07336  Quinupramine (INN)

[Comment]
  ATC code: N06AA
